2-deoxy-D-ribose 1-phosphate degradation in Actinobacillus pleuropneumoniae serotype 3 (strain JL03)

Class: Carbohydrate degradation

Sub-pathway: D-glyceraldehyde 3-phosphate and acetaldehyde from 2-deoxy-alpha-D-ribose 1-phosphate
Step 2 of 2: Deoxyribose-phosphate aldolase, gene deoC (APJL_1033), UniProt B0BPV4, EC 4.1.2.4
  2-deoxy-D-ribose 5-phosphate = D-glyceraldehyde 3-phosphate + acetaldehyde [RHEA:12821]
  Location: Cytoplasm
  Evidence for the pathway: by sequence model
